Reaction: L-gulono-1,4-lactone (MNXM1105120) + O2 (MNXM735438) = H(+) (MNXM1) + L-ascorbate (MNXM727871) + H2O2 (MNXM732620)
Mass and charge balanced.
Compounds:
- L-gulono-1,4-lactone (MNXM1105120; chebi:17587), C6H10O6, charge 0, SMILES O=C1O[C@H]([C@@H](O)CO)[C@H](O)[C@@H]1O
- O2 (MNXM735438; chebi:15379), O2, charge 0, SMILES O=O
- H(+) (MNXM1; mnx:PROTON), H, charge 1, SMILES [H+]
- L-ascorbate (MNXM727871; chebi:38290), C6H7O6, charge -1, SMILES O=C1O[C@H]([C@@H](O)CO)C([O-])=C1O
- H2O2 (MNXM732620; chebi:16240), H2O2, charge 0, SMILES [H]OO[H]

The same reaction in each source database:
- BiGG: H+ + L-Ascorbate + Hydrogen peroxide = O2 O2 + L-Gulono-1,4-lactone
- BiGG: Hydrogen peroxide + L-Ascorbate = O2 O2 + L-Gulono-1,4-lactone
- KEGG: L-Gulono-1,4-lactone + Oxygen <=> Ascorbate + Hydrogen peroxide
- MetaCyc: L-gulono-1,4-lactone + dioxygen => L-ascorbate + hydrogen peroxide + H+
- Rhea: L-gulono-1,4-lactone + O2 = L-ascorbate + H2O2 + H(+)
- ModelSEED: O2 + L-Gulonolactone = H2O2 + L-Ascorbate + H+

Names: Gulonolactone oxidase, endoplasmic reticulum; R03184 PLUS R00647; L-gulono-1,4-lactone:oxygen 3-oxidoreductase; L-gulonolactone oxidase; RXN-13180.c
EC numbers: 1.1.3.8 (L-gulonolactone oxidase)
Source identifiers: BiGG GULOer, BiGG R03184_PLUS_R00647, KEGG R10053, MetaCyc RXN-13689, Rhea 32363, ModelSEED rxn23445
MetaNetX MNXR192581
